Pathway figure: Metabolism and proliferation share common regulatory pathways in cancer cells
Paper: Metabolism and proliferation share common regulatory pathways in cancer cells. Vanessa Fritz, et al. Oncogene. ;29(31):4369-4377. PMC3004916, F3

Caption: In response to proliferative stimuli such as insulin, glucose and nutrients, the cyclin/cdk4 complex is activated and phosphorylates the retinoblastoma protein pRB, which represses transcription when associated with E2F transcription factors. Activated E2F1 stimulates the expression of target genes implicated in cell cycle progression (blue circle). In addition, E2F1 triggers an adapted metabolic transcriptional response, depending on the cell type. In beta cells, E2F1 will stimulate the expression of Kir6.2, thus facilitating insulin secretion. In other cell types, such as muscle or cancer cells E2F1 facilitates glycolysis and represses, by still unknown mechanisms oxidative phosphorylation. This coordinated response is essential to sustain normal proliferation and development. It is conceivable that changes in this coordinated response might lead to abnormal metabolic changes during tumor development and cancer progression. Abbreviations: OXPHOS, oxidative phosphorylation.
